has2 (ZFIN:ZDB-GENE-020828-1)
Organism: Danio rerio
Type: Gene Ontology causal activity model

Annotated activities:
- has2 has hyaluronan synthase activity [PMID 14729574]
- has2 acts causally upstream of or within regulation of BMP signaling pathway (part of heart jogging) [PMID 23499359]
- has2 acts causally upstream of or within hyaluronan biosynthetic process [PMID 14729574]
- has2 acts causally upstream of or within atrioventricular valve development [PMID 21937601]
- has2 acts causally upstream of or within somitogenesis [PMID 14729574]
- has2 acts causally upstream of or within mesodermal cell migration [PMID 14729574]
- has2 acts causally upstream of or within heart looping [PMID 24430697]
- has2 acts causally upstream of or within cell migration involved in gastrulation [PMID 14729574]
- has2 acts causally upstream of or within embryonic heart tube development [PMID 18267096]
- has2 acts causally upstream of or within atrioventricular valve morphogenesis [PMID 21778427]
- has2 acts causally upstream of or within cell migration in hindbrain [PMID 17392791]
- has2 acts causally upstream of or within blood vessel development [PMID 24586357]
- has2 acts causally upstream of or within fin regeneration [PMID 26828861]
- has2 acts causally upstream of or within heart jogging [PMID 18267096]
- has2 acts causally upstream of or within dorsal convergence [PMID 17331724]
- has2 acts causally upstream of or within atrioventricular canal development [PMID 24430697]
Other statements:
- has2 (located in membrane) [PMID 14729574]